Receptor: SLC6A5
Organism: Homo sapiens
Protein name: Sodium- and chloride-dependent glycine transporter 2

Ligands in cell-cell communication lists:
1. Glycine: listed by MEBOCOST, MetaLinksDB; metabolite transporter; metabolite activation
2. Gly (made or released through uptake): listed by NeuronChatDB; Neurotransmitter